Organisms with evidence: Acinetobacter, Escherichia coli B, Escherichia coli C, Escherichia coli W, Klebsiella pneumoniae, Pseudomonas aeruginosa PAO1, Pseudomonas putida, Pseudomonas putida U
Source: MetaCyc

Reactions in order:
1. (4-hydroxyphenyl)acetate + oxygen + FADH2 => H+ + (3,4-dihydroxyphenyl)acetate + H2O + FAD (EC 1.14.14.9)
   enzyme: 4-hydroxyphenylacetate 3-monooxygenase [Escherichia coli], encoded by hpaB (Q57160)
2. oxygen + (3,4-dihydroxyphenyl)acetate => H+ + 2-hydroxy-5-carboxymethylmuconate semialdehyde (EC 1.13.11.15)
   enzyme: 3,4-dihydroxyphenylacetate dioxygenase [Escherichia coli], encoded by hpcB (Q46980)
   enzyme: 3,4-dihydroxyphenylacetate dioxygenase [Klebsiella pneumoniae], encoded by hpaB (Q9RE15); inhibited by Cu2+, Zn2+
3. 2-hydroxy-5-carboxymethylmuconate semialdehyde + NAD+ + H2O => 2 H+ + 5-carboxymethyl-2-hydroxymuconate + NADH (EC 1.2.1.60)
   enzyme: 2-hydroxy-5-carboxymethylmuconate semialdehyde dehydrogenase [Escherichia coli], encoded by hpaE (Q46979)
4. 5-carboxymethyl-2-hydroxymuconate => (3E,5R)-5-carboxy-2-oxohept-3-enedioate (EC 5.3.3.10; spontaneous)
   enzyme: 5-carboxymethyl-2-hydroxymuconate isomerase [Escherichia coli], encoded by hpaF (Q46981)
5. H+ + (3E,5R)-5-carboxy-2-oxohept-3-enedioate => (4Z)-2-oxohept-4-enedioate + CO2 (EC 4.1.1.68)
   enzyme: 5-carboxymethyl-2-oxo-hex-3-ene-1,7-dioate decarboxylase [Escherichia coli], encoded by hpaG (Q46978); cofactors: Mg2+
6. (4Z)-2-oxohept-4-enedioate + H2O => (4S)-4-hydroxy-2-oxoheptanedioate (EC 4.2.1.163)
   enzyme: 2-hydroxyhepta-2,4-dienedioate hydratase [Escherichia coli], encoded by hpcG (Q46982); cofactors: Mn2+, Mg2+
7. (4S)-4-hydroxy-2-oxoheptanedioate => succinate semialdehyde + pyruvate (EC 4.1.2.52)
   enzyme: 4-hydroxy-2-ketopimelate aldolase [Escherichia coli], encoded by hpaI (Q47098); cofactors: Mn2+; inhibited by oxalate
8. succinate semialdehyde + NADP+ + H2O => succinate + NADPH + 2 H+ (EC 1.2.1.79)
   enzyme: succinate semialdehyde dehydrogenase [Cupriavidus necator], encoded by gabD (Q9RBF6)
   enzyme: succinate-semialdehyde dehydrogenase [Synechococcus sp. PCC 7002], encoded by SYNPCC7002_A2771 (B1XMM6)
   enzyme: succinate-semialdehyde dehydrogenase [Mycobacterium tuberculosis], encoded by gabD1 (Rv0234c); activated by Mg2+ (allosteric)
   enzyme: succinate-semialdehyde dehydrogenase (NADP+) [Arthrobacter nicotinovorans], encoded by sad (ORF39)
   enzyme: succinate semialdehyde dehydrogenase (NADP+) [Escherichia coli], encoded by gabD (b2661); inhibited by 3-methylbenzaldehyde (competitive); located in cytosol

Genes (11): hpaB, hpcB, hpaE, hpaF, hpaG, hpcG, hpaI, gabD, SYNPCC7002_A2771, gabD1, sad

This is the pathway 4-hydroxyphenylacetate degradation

Identifier: 3-HYDROXYPHENYLACETATE-DEGRADATION-PWY
Synonyms: 4-hydroxyphenylacetate degradation,4-HPA degradation; homoprotocatechuate degradation,4-hydroxyphenylacetic acid degradation
Pathway class: Aromatic Compound Degradation
Expected taxonomic range: Pseudomonadota
Key reactions: 4-hydroxyphenylacetate 3-monooxygenase
References: PMID 1147710, 6345502, 6995433, 11729263, 1851804, 8550403, 8384293, 4420192

Summary:
4-hydroxyphenylacetate is a common product of aromatic amino acids fermentation (see L-tyrosine degradation II). It is also produced during the degradation of some plant materials in animal intestinal tracts [PMID 11729263]. Several bacteria are capable of degrading 4-hydroxyphenylacetate by first converting it into 3,4-dihydroxyphenylacetate (homoprotocatechuate), which is then degraded into TCA cycle internediates via an inducible meta-cleavage pathway that provides both a carbon source and energy to the bacteria [PMID 4420192, 1851804].

This pathway is found in several Escherichia coli strains, including Escherichia coli B, Escherichia coli C and Escherichia coli W, but not Escherichia coli K-12 [PMID 6345502]. Some, but not all, strains can also catabolize 3-hydroxyphenylacetate via the same pathway [PMID 6995433].

The genes encoding the enzymes of this pathway are located in Escherichia coli in two operons. The first operon includes hpaABC, and is induced by the presence of 4-hydroxyphenylacetate. The rest of the genes are located in a second operon, and are induced by 3,4-dihydroxyphenylacetate [PMID 8550403]. This second operon has been named either hpa or hpc operon in Escherichia coli W and Escherichia coli C, respectively.

In Escherichia coli the expression of these operons is controlled by the Pg promoter, which is regulated by both CRP (cAMP receptor protein)and IHF (integration host factor) [PMID 1147710].
